Curated chemical-gene interactions, Comparative Toxicogenomics Database
Organism: Mus musculus

Interactions in context:
- [LIPC gene mutant form co-treated with LIPG gene mutant form] results in increased abundance of the compound (PMID 24777581)

Compound: stearoylarachidonylglycerol (MeSH C037149)
